HBG1 (Homo sapiens): relations recorded in Comparative Toxicogenomics Database
This database curates links between chemicals and genes. Its gene-to-gene pairs are inferred by rule, often only because both genes are linked to the same chemical, so the cited papers may not show a direct effect.

HBG1 has its state changed by CXCL8 [PMID 25435355, 28238931]; CYP2D6 [PMID 21402134, 37329354]; CYP2E1 [PMID 15051535, 37329354]; CYP3A4 [PMID 21402134, 37329354]; CYP3A5 [PMID 21402134, 37329354]; HSPA1A [PMID 25435355, 31730894]; MPO [PMID 1666626, 37329354].
HBG1 is affected by 17beta-estradiol [PMID 17404688]; 2,2',4,4',5,5'-hexachlorobiphenyl [PMID 23146750]; 2,3,7,8-tetrachlorodibenzodioxine [PMID 22574217]; 2,4,6-tribromophenol [PMID 31675489]; 2,4-dibromophenyl 2,4,6-tribromophenyl ether [PMID 31675489]; 2-tert-butylhydroquinone [PMID 21464371]; 3,3',5,5'-tetrabromobisphenol A [PMID 31675489]; 8-Br-cAMP [PMID 22079614]; CGP 52608 [PMID 28238834]; benzo[a]pyrene [PMID 25435355]; butanal [PMID 26079696]; disodium selenite [PMID 18175754]; hydroquinone [PMID 37329354]; irinotecan [PMID 18927307]; paracetamol [PMID 26690555]; progesterone [PMID 17404688]; propanal [PMID 26079696]; sodium arsenite [PMID 29301061]; tebuconazole [PMID 30458266]; testosterone enanthate [PMID 17440010].
HBG1 is in a complex with GATA1; RORA.